Cadmium Chloride
Lutjanus peru, Comparative Toxicogenomics Database, MeSH D019256

Cadmium Chloride results in increased expression of mRNA:
- CASP2, CASP3, CASP7, GZMA, PRF1 (PMID 31207538)

Effects on cell and tissue processes:
- Cadmium Chloride results in decreased cellular metabolic process, in Leukocytes (PMID 31207538)
- Cadmium Chloride affects reactive oxygen species metabolic process, in Leukocytes, Intracellular Space (PMID 31207538)
- [Cadmium Chloride affects reactive oxygen species metabolic process] which results in increased abundance of Reactive Oxygen Species, in Leukocytes, Intracellular Space (PMID 31207538)
